Breast cancer cells
Organism: Homo sapiens
Source: UniProt tissue, tissue

Members (12):
- ABCC12, CDV3, DERPC, EFNA1, GPC6, KDM8, PIN1, RASEF, RHNO1, RNF11, ST18, TMEM170B